EC 2.6.1 (BRENDA)
MetaCyc pathways: 3-hydroxy-L-homotyrosine biosynthesis; 3-hydroxyquinaldate biosynthesis; 3-methylarginine biosynthesis; 4-hydroxy-4-methyl-L-glutamate biosynthesis; CMP-diacetamido-8-epilegionaminic acid biosynthesis; CMP-legionaminate biosynthesis I; FR-900098 and FR-33289 antibiotics biosynthesis; GDP-mycosamine biosynthesis; L-arginine biosynthesis IV (archaea); L-arginine degradation XI; L-arginine degradation XII; L-cysteine degradation I; L-homomethionine biosynthesis; L-isoleucine biosynthesis III; L-lysine biosynthesis II; L-lysine degradation II (L-pipecolate pathway); L-lysine degradation III; N-hydroxy-L-pipecolate biosynthesis; aliphatic glucosinolate biosynthesis, side chain elongation cycle; alpha-tomatine biosynthesis; archaeosine biosynthesis II; arginomycin biosynthesis; bacilysin biosynthesis; blasticidin S biosynthesis; chloramphenicol biosynthesis; dTDP-L-daunosamine biosynthesis; dTDP-beta-L-4-epi-vancosamine biosynthesis; dTDP-beta-L-megosamine biosynthesis; dTDP-sibirosamine biosynthesis; dehydrophos biosynthesis; ephedrine biosynthesis; gamma-coniciene and coniine biosynthesis; homotaurine degradation; hygromycin B biosynthesis; hypoglycin biosynthesis; mannojirimycin biosynthesis; myxochelin A and B biosynthesis; ophthalmate biosynthesis; paromomycin biosynthesis; phosalacine biosynthesis; phosphinothricin tripeptide biosynthesis; prodigiosin biosynthesis; pyoverdine I biosynthesis; rhizocticin A and B biosynthesis; salinosporamide A biosynthesis; septacidin biosynthesis; solasodine and soladulcidine biosynthesis
BRENDA pathways: arginine metabolism; cysteine metabolism; lysine metabolism
KEGG pathways: Biosynthesis of ansamycins; Biosynthesis of secondary metabolites; C5-Branched dibasic acid metabolism; Cysteine and methionine metabolism; Glucosinolate biosynthesis; Lysine biosynthesis; Lysine degradation; Phosphonate and phosphinate metabolism; Polyketide sugar unit biosynthesis; Selenocompound metabolism; Tryptophan metabolism; Valine, leucine and isoleucine degradation